Reaction class: C1a-C1b:*-O1a:C2y-C2y
KEGG reaction class RC00724 (atom-type changes at the reaction centre, the different atoms and the matched atoms)

## Substrate-product pairs
10-Deoxygeniposidic acid / Geniposidic acid
(R)-Limonene / (+)-Perillyl alcohol
Deacetylcephalosporin C / Deacetoxycephalosporin C
(S)-beta-Macrocarpene / [(4S)-4-(5,5-Dimethylcyclohex-1-en-1-yl)-cyclohex-1-en-1-yl]methanol
(-)-Drimenol / Drimendiol
(S)-Limonene / (-)-Perillyl alcohol
cis-trans-Nepetalactol / 7-Deoxyloganetic alcohol
alpha-Pinene / Myrtenol
Retinoate / all-trans-18-Hydroxyretinoic acid
Pentalenene / Pentalen-13-ol
Elymoclavine / Agroclavine

## Reactions
10-Deoxygeniposidic acid <=> Geniposidic acid (R05899)
(R)-Limonene + H2O + Acceptor <=> (+)-Perillyl alcohol + Reduced acceptor (R12592)
Deacetylcephalosporin C + Succinate + CO2 <=> Deacetoxycephalosporin C + 2-Oxoglutarate + Oxygen (R05229)
(S)-beta-Macrocarpene + Oxygen + [Reduced NADPH---hemoprotein reductase] <=> [(4S)-4-(5,5-Dimethylcyclohex-1-en-1-yl)-cyclohex-1-en-1-yl]methanol + H2O + [Oxidized NADPH---hemoprotein reductase] (R12227)
(-)-Drimenol + [Reduced NADPH---hemoprotein reductase] + Oxygen <=> Drimendiol + [Oxidized NADPH---hemoprotein reductase] + H2O (R12010)
(S)-Limonene + H2O + Acceptor <=> (-)-Perillyl alcohol + Reduced acceptor (R12591)
cis-trans-Nepetalactol + [Reduced NADPH---hemoprotein reductase] + Oxygen <=> 7-Deoxyloganetic alcohol + [Oxidized NADPH---hemoprotein reductase] + H2O (R12231)
alpha-Pinene + Reduced acceptor + Oxygen <=> Myrtenol + H2O + Acceptor (R06401)
Retinoate + [Reduced NADPH---hemoprotein reductase] + Oxygen <=> all-trans-18-Hydroxyretinoic acid + [Oxidized NADPH---hemoprotein reductase] + H2O (R08390)
(S)-Limonene + [Reduced NADPH---hemoprotein reductase] + Oxygen <=> (-)-Perillyl alcohol + [Oxidized NADPH---hemoprotein reductase] + H2O (R02470)
Pentalenene + 2 Reduced ferredoxin + 2 H+ + Oxygen <=> Pentalen-13-ol + 2 Oxidized ferredoxin + H2O (R09812)
Agroclavine + NADPH + H+ + Oxygen <=> Elymoclavine + NADP+ + H2O (R12827)

## Pathways
Penicillin and cephalosporin biosynthesis (rn00311)
Retinol metabolism (rn00830)
Indole alkaloid biosynthesis (rn00901)
Monoterpenoid biosynthesis (rn00902)
Limonene degradation (rn00903)
Pinene, camphor and geraniol degradation (rn00907)
Metabolic pathways (rn01100)
Biosynthesis of secondary metabolites (rn01110)

## Orthologs
(S)-limonene 7-monooxygenase [EC:1.14.14.52] (K07382)
cytochrome P450 family 1 subfamily A1 [EC:1.14.14.1] (K07408)
cytochrome P450 family 2 subfamily A [EC:1.14.14.1] (K07411)
cytochrome P450 family 2 subfamily B [EC:1.14.14.1] (K07412)
cytochrome P450 family 2 subfamily C [EC:1.14.14.1] (K07413)
cytochrome P450 family 3 subfamily A [EC:1.14.14.1] (K07424)
long-chain fatty acid omega-monooxygenase [EC:1.14.14.80] (K07425)
cytochrome P450 family 26 subfamily A [EC:1.14.14.-] (K07437)
cytochrome P450 family 26 subfamily B [EC:1.14.14.-] (K12664)
cytochrome P450 family 26 subfamily C [EC:1.14.14.-] (K12665)
deacetoxycephalosporin-C hydroxylase [EC:1.14.11.26] (K12745)
limonene hydroxylase [EC:1.14.14.51 1.14.14.52 1.1.1.243 1.1.1.144] (K14732)
cytochrome P450 family 2 subfamily A6 [EC:1.14.14.-] (K17683)
cytochrome P450 family 3 subfamily A4 [EC:1.14.13.32 1.14.14.55 1.14.14.56 1.14.14.57 1.14.14.73 1.14.14.-] (K17689)
cytochrome P450 family 3 subfamily A5 [EC:1.14.14.1] (K17690)
cytochrome P450 family 3 subfamily A7 [EC:1.14.14.1] (K17691)
cytochrome P450 family 2 subfamily B6 [EC:1.14.14.-] (K17709)
cytochrome P450 family 2 subfamily C8 [EC:1.14.14.1] (K17718)
cytochrome P450 family 2 subfamily C9 [EC:1.14.14.51 1.14.14.52 1.14.14.53 1.14.14.-] (K17719)
cytochrome P450 family 2 subfamily C18 [EC:1.14.14.1] (K17720)
nepetalactol monooxygenase [EC:1.14.14.161] (K20618)
